MIBiG BGC0001511: ansamitocin P-3

Organism: Actinosynnema pretiosum subsp. pretiosum (NCBI taxon 103721)
Biosynthetic class: PKS
Locus: KY489977.1
Annotation: completeness unknown, quality questionable.

Compounds
ansamitocin P-3: C32H43ClN2O9, 634.2657 Da; SMILES C[C@@H]1[C@@H]2C[C@]([C@@H](/C=C/C=C(/CC3=CC(=C(C(=C3)OC)Cl)N(C(=O)C[C@@H]([C@]4([C@H]1O4)C)OC(=O)C(C)C)C)\C)OC)(NC(=O)O2)O; bioactivity: cytotoxic

Genes, in cluster order
AQZ37086.1 (293 aa, - strand): oxidoreductase. predicted role: biosynthetic, additional; domain order PKS_ER
AQZ37087.1 (198 aa, + strand): TetR-family transcriptional regulator. predicted role: regulatory
AQZ37088.1 (88 aa, + strand): hypothetical protein
AQZ37089.1 (750 aa, + strand): ABC transporter transmembrane region protein. predicted role: transport
AQZ37090.1 (416 aa, + strand): Na+/H+ antiporter. predicted role: transport
AQZ37091.1 (216 aa, - strand): hypothetical protein
AQZ37092.1 (348 aa, - strand): O-methyltransferase family 2. predicted role: biosynthetic, additional
AQZ37093.1 (1058 aa, + strand): LuxR-family transcriptional regulator. predicted role: regulatory
AQZ37094.1 (1597 aa, + strand): polyketide synthase. predicted role: biosynthetic; domain order PKS_Docking_Nterm - PKS_KS(Modular-KS) - PKS_AT - PKS_KR - PKS_PP - PKS_Docking_Cterm
AQZ37095.1 (3339 aa, + strand): polyketide synthase. predicted role: biosynthetic; domain order PKS_Docking_Nterm - PKS_KS(Modular-KS) - PKS_AT - PKS_DH - PKS_KR - ACP - PKS_KS(Modular-KS) - PKS_AT - PKS_DH - PKS_KR - ACP
AQZ37096.1 (259 aa, + strand): N-acetyltransferase
AQZ37097.1 (298 aa, - strand): N-methyltransferase
AQZ37098.1 (511 aa, - strand): epoxidase. predicted role: biosynthetic, additional
AQZ37099.1 (441 aa, - strand): halogenase. predicted role: biosynthetic, additional; domains DAO, Trp_halogenase
AQZ37100.1 (331 aa, + strand): 3-hydroxybutyryl-CoA dehydrogenase. predicted role: biosynthetic, additional
AQZ37101.1 (90 aa, + strand): acyl carrier protein. predicted role: biosynthetic, additional; domain order PP-binding
AQZ37102.1 (367 aa, + strand): butyryl-CoA dehydrogenase. predicted role: biosynthetic, additional; domains Acyl-CoA_dh_N, Acyl-CoA_dh_M, Acyl-CoA_dh_1
AQZ37103.1 (421 aa, + strand): FkbH. predicted role: biosynthetic, additional
AQZ37104.1 (220 aa, + strand): O-methyltransferase. predicted role: biosynthetic, additional; domains Methyltransf_3, PCMT
AQZ37105.1 (919 aa, + strand): transcriptional activator. predicted role: regulatory
AQZ37106.1 (356 aa, + strand): acyltransferase MdmB. predicted role: biosynthetic, additional
AQZ37107.1 (115 aa, - strand): hypothetical protein
AQZ37108.1 (670 aa, + strand): carbamoyltransferase. predicted role: biosynthetic, additional; domains Carbam_trans_N
AQZ37109.1 (121 aa, + strand): hypothetical protein
AQZ37110.1 (61 aa, + strand): mobile element protein
AQZ37111.1 (147 aa, - strand): 3-dehydroquinate dehydratase II
AQZ37112.1 (388 aa, + strand): lipopolysaccharide biosynthesis protein RffA. predicted role: biosynthetic, additional; domain order Aminotran_1_2
AQZ37113.1 (4575 aa, + strand): polyketide synthase. predicted role: biosynthetic; domain order CAL_domain - PKS_PP - PKS_KS(Modular-KS) - PKS_AT - PKS_DH - PKS_ER - PKS_KR - ACP - PKS_KS(Modular-KS) - PKS_AT - PKS_DH - PKS_KR - PKS_PP
AQZ37114.1 (3142 aa, + strand): polyketide synthase. predicted role: biosynthetic; domain order PKS_KS(Modular-KS) - PKS_AT - PKS_DH - PKS_KR - ACP - PKS_KS(Modular-KS) - PKS_AT - PKS_PP - PKS_Docking_Cterm
AQZ37115.1 (402 aa, + strand): glycosyltransferase. predicted role: biosynthetic, additional; domains MGT
AQZ37116.1 (341 aa, + strand): 3-oxoacyl-[acyl-carrier protein] reductase. predicted role: biosynthetic, additional; domain order PKS_KR
AQZ37117.1 (154 aa, - strand): hypothetical protein
AQZ37118.1 (206 aa, - strand): transcriptional regulator TetR family. predicted role: regulatory
AQZ37119.1 (197 aa, + strand): cytochrome P450. predicted role: biosynthetic, additional; domains p450
AQZ37120.1 (42 aa, + strand): hypothetical protein
AQZ37121.1 (329 aa, - strand): RNA polymerase sigma factor
AQZ37122.1 (210 aa, - strand): putative methyltransferase. predicted role: biosynthetic, additional
AQZ37123.1 (157 aa, + strand): Na+/H+ antiporter NhaA type
AQZ37124.1 (98 aa, + strand): Na+/H+ antiporter
AQZ37125.1 (191 aa, - strand): dihydrofolate reductase
AQZ37126.1 (204 aa, + strand): transcriptional regulator TetR family. predicted role: regulatory
AQZ37127.1 (561 aa, - strand): hypothetical protein

References: PMID 28881098